One subsystem of OptFlux repository model iBP722, a genome-scale metabolic model of an organism that the file does not name: 18 reactions and 17 genes.
The model file names no subsystems; reactions are grouped by the subsystem or pathway that their identifiers have in BiGG, VMH, KEGG or MetaCyc, so a group may be only a fragment of its pathway.

1. 4-aminobutanal:NAD+ 1-oxidoreductase, EC 1.2.1.3
   4-Aminobutyraldehyde + H2O + NAD+ <-> NADH + H+ + 4-Aminobutanoate  (cytosol)
   Genes: Asuc_1065

2. N2-Acetyl-L-ornithine:2-oxoglutarate aminotransferase, EC 2.6.1.11
   N-Acetylornithine + 2-Oxoglutarate <-> L-Glutamate + N-Acetyl-L-glutamate 5-semialdehyde  (cytosol)
   Genes: Asuc_0913

3. N-acetyl-L-glutamate-5-semialdehyde:NADP+ 5-oxidoreductase (phosphrylating), EC 1.2.1.38
   NADP+ + Orthophosphate + N-Acetyl-L-glutamate 5-semialdehyde <-> NADPH + N-Acetyl-L-glutamate 5-phosphate + H+  (cytosol)
   Genes: Asuc_0255

4. acetyl-CoA:L-glutamate N-acetyltransferase, EC 2.3.1.1
   L-Glutamate + Acetyl-CoA -> N-Acetyl-L-glutamate + CoA  (cytosol)
   Genes: Asuc_0891

5. ATP:N-acetyl-L-glutamate 5-phosphotransferase, EC 2.7.2.8
   N-Acetyl-L-glutamate + ATP -> N-Acetyl-L-glutamate 5-phosphate + ADP  (cytosol)
   Genes: Asuc_0254

6. ATP:L-glutamate 5-phosphotransferase, EC 2.7.2.11
   L-Glutamate + ATP -> ADP + L-Glutamyl 5-phosphate  (cytosol)
   Genes: Asuc_0717

7. L-glutamate-5-semialdehyde:NADP+ 5-oxidoreductase (phosphorylating), EC 1.2.1.41
   NADPH + L-Glutamyl 5-phosphate + H+ -> L-Glutamate 5-semialdehyde + NADP+ + Orthophosphate  (cytosol)
   Genes: Asuc_0931

8. L-Glutamate 5-semialdehyde <=> (S)-1-Pyrroline-5-carboxylate + H2O
   L-Glutamate 5-semialdehyde <-> (S)-1-Pyrroline-5-carboxylate + H2O  (cytosol)

9. L-Proline:NAD+ 5-oxidoreductase, EC 1.5.1.2
   NADH + (S)-1-Pyrroline-5-carboxylate + H+ -> L-Proline + NAD+  (cytosol)
   Genes: Asuc_1764

10. L-Proline:NADP+ 5-oxidoreductase, EC 1.5.1.2
   NADPH + (S)-1-Pyrroline-5-carboxylate + H+ -> L-Proline + NADP+  (cytosol)
   Genes: Asuc_1764

11. Methylthioadenosine methylthioribohydrolase, EC 3.2.2.9
   H2O + 5'-Methylthioadenosine -> Adenine + 5-Methylthio-D-ribose  (cytosol)
   Genes: Asuc_1510

12. N2-Acetyl-L-ornithine amidohydrolase, EC 3.5.1.16
   N-Acetylornithine + H2O -> Acetate + L-Ornithine  (cytosol)
   Genes: Asuc_0256

13. Carbamoyl-phosphate:L-ornithine carbamoyltransferase, EC 2.1.3.3
   Carbamoyl phosphate + L-Ornithine <-> L-Citrulline + Orthophosphate  (cytosol)
   Genes: Asuc_1509

14. L-Citrulline:L-aspartate ligase (AMP-forming), EC 6.3.4.5
   L-Citrulline + L-Aspartate + ATP -> AMP + Diphosphate + N-(L-Arginino)succinate  (cytosol)
   Genes: Asuc_0985

15. 2-(Nomega-L-arginino)succinate arginine-lyase (fumarate-forming), EC 4.3.2.1
   N-(L-Arginino)succinate -> Fumarate + L-Arginine  (cytosol)
   Genes: Asuc_0253

16. hydrogen-carbonate:L-glutamine amido-ligase (ADP-forming, carbamate-phosphorylating), EC 6.3.5.5
   H2O + L-Glutamine + 2 ATP + Carbonic acid -> L-Glutamate + Carbamoyl phosphate + 2 ADP + Orthophosphate  (cytosol)
   Genes: (Asuc_0101 or Asuc_0545) or Asuc_0546

17. gamma-L-glutamyl-L-cysteinyl-glycine:spermidine ligase (ADP-forming), EC 6.3.1.8
   Spermidine + Glutathione + ATP -> Glutathionylspermidine + ADP + Orthophosphate  (cytosol)
   Genes: Asuc_0804

18. gamma-L-glutamyl-L-cysteinyl-glycine:spermidine amidase, EC 3.5.1.78
   Glutathionylspermidine + H2O <-> Spermidine + Glutathione  (cytosol)
   Genes: Asuc_0804

Genes: Asuc_0891, Asuc_0254, Asuc_0985, Asuc_0253, Asuc_0255, Asuc_1764, Asuc_1065, Asuc_0717, Asuc_0913, Asuc_1510, Asuc_1509, Asuc_0256, Asuc_0101, Asuc_0545, Asuc_0546, Asuc_0931, Asuc_0804

Subsystem: Arginine and proline metabolism